Reaction catalysed:
- keto-D-tagaturonate = keto-D-fructuronate
Rhea reactions: keto-D-tagaturonate = keto-D-fructuronate (RHEA:51656)
Cofactors recorded on its proteins: a divalent metal cation (1)

Swiss-Prot proteins (1 in 1 organisms):
- Thermotoga maritima (strain ATCC 43589 / DSM 3109 / JCM 10099 / NBRC 100826 / MSB8): uxaE (Q9WYS1)

This is EC 5.1.2.7, tagaturonate epimerase.
Other names: fructuronate epimerase; tagaturonate/fructuronate epimerase
Class: Isomerases (EC 5.-.-.-) > Racemases and epimerases (EC 5.1.-.-) > Acting on hydroxy acids and derivatives (EC 5.1.2.-)
Comments:
- The enzyme, present in bacteria, is involved in a degradation pathway of D-galacturonate.
